Urinary microbiome of kidney transplant patients reveals dysbiosis with potential for antibiotic resistance
Urinary microbiome of kidney transplant patients reveals dysbiosis with potential for antibiotic resistance. Asha Rani, et al. Transl Res. ;181:59-70. PMC5344767, Figure 4

The gene IDs are indicated with symbols. star present in transplant; circle present in control; triangle present in both. The gene IDs not identified in this study are not denoted by any symbols.
